Organism: Homo sapiens

Regulation collected from pathway and interaction resources:
FOXP3 (Forkhead box protein P3) regulates transcription of [this gene product] [HTRIdb; PMID 20554955]

Intercellular roles and location: ecm, ecm regulator, extracellular, secreted, secreted peptidase inhibitor

Target: CSTL1
Identifier: Q9H114
Protein name: Cystatin-like 1